Regulated operon: ybxG
Organism: Bacillus subtilis 168
Source: DBTBS 4.1

Genes
Genes Synonyms Direction Genome position Function COG ID
ybxG ybdP + 226566..227954 COG1113E

Operon evidence: Genome analysis
Reference: Shcheptov M, et al. (1997)
Comments: The Northern blotting analysis listed in BSORF shows a 2.0 kb transcript, which corresponds to a ybxG-csgA-ybxH transcript.

Promoters

No Data

Terminator

Terminator sequence Absolute position Position from stop codon Free energy [kcal/mol] Downstream of
AAAAAGAGACATTCACGGATGTCTCTTTTTTTATTTTTCG
     >>>>>>>>    <<<<<<<<
227965..227984
11..30
-10.6
ybxG
